Pathway figure: Carnitine biosynthetic pathway
Paper: Carnitine Inborn Errors of Metabolism. Mohammed Almannai, et al. Molecules. 2019 Sep;24(18):3251. PMC6766900, F1

Caption: (a) Carnitine biosynthetic pathway. Only trimethyllysine dioxygenase (TMLD) and γ-butyrobetaine dioxygenase (BBD) deficiencies have been reported; both are denoted with asterisks. (b) Carnitine transport and mitochondrial carnitine–acylcarnitine cycle. IMM: inner mitochondrial membrane; OMM: outer mitochondrial membrane; CPT I: carnitine palmitoyltransferase I; CACT: carnitine-acylcarnitine translocase; CPT II: carnitine palmitoyltransferase II; OCTN2: organic cation/carnitine transporter novel type 2.
